Pathway figure: The mechanism of AML cell-secreted exosomal miR-4532 in hematopoiesis of HSCs
Paper: Acute myeloid leukemia cells secrete microRNA-4532-containing exosomes to mediate normal hematopoiesis in hematopoietic stem cells by activating the LDOC1-dependent STAT3 signaling pathway. Chen Zhao, et al. Stem Cell Res Ther. 2019;10:384. PMC6915875, F6
Automatic matches of the figure's words to Homo sapiens gene names (unchecked): LDOC1, STAT3, DKK1
Automatic matches of the figure's words to Mus musculus gene names (unchecked): Ldoc1, Stat3, Dkk1

Caption: The mechanism of AML cell-secreted exosomal miR-4532 in hematopoiesis of HSCs. AML cell-secreted exosomes transfer miR-4532 into HSCs, and miR-4532 targets and downregulates LDOC1, thus activating the STAT3 signaling pathway. The activation of the STAT3 signaling pathway increased the hematopoietic suppressor gene DKK1 expression, thus suppressing hematopoiesis of HSCs. miR-4532, microRNA-4532; LDOC1, leucine-zipper downregulated in cancer 1; STAT3, signal transducer and activator of transcription 3
